MNXR110238: R06422

Reaction: (S)-alpha-terpineol = 1,8-cineole
Mass and charge balanced.
Compounds:
- (S)-alpha-terpineol (MNXM734480; chebi:128), C10H18O, charge 0, SMILES CC1=CC[C@@H](C(C)(C)O)CC1
- 1,8-cineole (MNXM734504; chebi:27961), C10H18O, charge 0, SMILES CC1(C)O[C@]2(C)CC[C@H]1CC2
EC numbers: 4.2.3.-; 4.2.3.108 (1,8-cineole synthase)

The same reaction in each source database:
- KEGG R06422: (-)-alpha-Terpineol <=> 1,8-Cineole
- ModelSEED rxn04284 (R06422): (L)-alpha-Terpineol = 1,8-Cineol
